vitamin K-epoxide cycle

Organisms with evidence: Homo sapiens
Source: MetaCyc
The source copy stores no step order; order and directions below are inferred from shared metabolites.

Reaction steps:
1. NAD(P)H + phylloquinone + H+ => NAD(P)+ + phylloquinol (EC 1.6.5.2; RXN-19671)
   enzyme: phylloquinone reductase [Homo sapiens], encoded by NQO1 (P15559)
   follows step 4
2. phylloquinone + a protein with reduced L-cysteine residues => phylloquinol + a protein with a disulfide bond (EC 1.17.4.4; RXN-19672)
   enzyme: quinone reductase (thioredoxin) [Homo sapiens], encoded by VKORC1L1 (Q8N0U8); located in endoplasmic reticulum membrane
   follows step 4
3. CO2 + a [protein]-α-L-glutamate + phylloquinol + oxygen => a [protein] 4-carboxy-L-glutamate + vitamin K 2,3-epoxide + H+ + H2O (EC 4.1.1.90; RXN-10683)
   enzyme: peptidyl-glutamate 4-carboxylase [Homo sapiens], encoded by GGCX (P38435)
   follows step 1
4. vitamin K 2,3-epoxide + a protein with reduced L-cysteine residues => phylloquinone + H2O + a protein with a disulfide bond (EC 1.17.4.4; 1.1.4.1-RXN)
   enzyme: vitamin-K-epoxide reductase [Homo sapiens], encoded by VKORC1 (MSTP134); inhibited by ferulenol, (S)-warfarin
   enzyme: vitamin-K-epoxide reductase [Homo sapiens], encoded by VKORC1L1 (Q8N0U8); located in endoplasmic reticulum membrane

Genes (4): NQO1, VKORC1L1, GGCX, VKORC1

Identifier: PWY-7999
Synonyms: vitamin K cycle
Pathway class: Vitamin Biosynthesis
Expected taxonomic range: Metazoa
